Glucarate (cpd00571) in ModelSEED biochemistry

formula C6H8O8, charge -2, mass 208.0; SMILES O=C([O-])[C@@H](O)[C@@H](O)[C@H](O)[C@@H](O)C(=O)[O-]; InChIKey DSLZVSRJTYRBFB-LLEIAEIESA-L

Synonyms: (2R,3S,4S,5S)-2,3,4,5-tetrahydroxyhexanedioate; (D)-glucarate; D-GLUCARATE; D-Glucarate; D-Glucaric acid; D-Glucosaccharic acid; D-Saccharic acid; D-glucarate

KEGG C00767, C00818; MetaCyc D-GLUCARATE, Hexaric-Acids; ChEBI 30612; BiGG glcr

Formed in:
- H2O + NAD + Glucuronate <=> NADH + 2 H+ + Glucarate (rxn16284, EC 1.1.1.203)
- H2O + NAD + beta-D-Glucuronic acid <=> NADH + 2 H+ + Glucarate (rxn16285, EC 1.1.1.-, 1.1.1.203)
- H2O + NAD + GLUCURONATE => NADH + 2 H+ + Glucarate (rxn21788, EC 1.1.1.-)
- L-idarate <=> Glucarate (rxn26300, EC 5.1.2.-)
- Glucarate [outside] <=> Glucarate [inside] (rxn29111)
- 2 H2O + NAD + Glucurone => NADH + 3 H+ + Glucarate (rxn32113, EC 1.2.1.3)
- H2O + 1,4-glucarolactone => H+ + Glucarate (rxn41946)
- H2O => Glucarate (rxn43403, EC 4.2.1.40)
- H2O + 1,5-glucarolactone <=> H+ + Glucarate (rxn45339)
- H+ [outside] + Glucarate [outside] <=> H+ [inside] + Glucarate [inside] (rxn58472)
Consumed in:
- Sinapoyl-CoA + Glucarate <=> CoA + O-Sinapoylglucarate (rxn02076, EC 2.3.1.131)
- Glucarate + Chlorogenate <=> Quinate + 2-O-Caffeoylglucarate (rxn02150, EC 2.3.1.98)
- Glucarate => H2O + 5-Dehydro-4-deoxy-D-glucarate (rxn32232, EC 4.2.1.40)
- Glucarate => H2O + 2-Dehydro-3-deoxy-D-glucarate (rxn39884)
- Glucarate + 1-O-Sinapoyl-beta-D-glucose <=> D-Glucose + O-Sinapoylglucarate (rxn41656)